Organism: Homo sapiens

Regulation collected from pathway and interaction resources:
- FCGRT (IgG receptor FcRn large subunit p51) acts on [this gene product] [Cellinker; PMID 32589946]
- AR (Androgen receptor) regulates transcription of [this gene product] [HTRIdb; PMID 20610535]

Intercellular roles and location: adhesion, cell adhesion, cell surface, plasma membrane, plasma membrane transmembrane, transmembrane, transmembrane predicted

Target: SHISA4
Identifier: Q96DD7
Protein name: Protein shisa-4